Organism: Homo sapiens
Source: CORUM
Purification: pull down
Reference: PMID 19815557

Subunits (3):
- GRB2 (growth factor receptor bound protein 2): Growth factor receptor-bound protein 2
- PDGFRA (platelet derived growth factor receptor alpha): Platelet-derived growth factor receptor alpha
- TNK2 (tyrosine kinase non receptor 2): Activated CDC42 kinase 1

Complex: ACK1-GRB2-PPDGFR complex
Functions: regulation of protein kinase activity
